A compound

Properties
- Formula: C16H27N3O14P2
- Exact mass: 547.0968
- Mol weight: 547.34

Reactions
- this compound + 2-Oxoglutarate <=> dTDP-4-oxo-6-deoxy-D-glucose + L-Glutamate (R02773, EC 2.6.1.33)
- this compound + S-Adenosyl-L-methionine + Reduced acceptor <=> dTDP-3-oxo-4,6-dideoxy-D-glucose + Ammonia + L-Methionine + 5'-Deoxyadenosine + Acceptor (R08583, EC 4.3.1.30)
- Acetyl-CoA + this compound <=> CoA + dTDP-4-acetamido-4,6-dideoxy-D-glucose (R10174, EC 2.3.1.209)
- NDP-1-epi-valienol 7-phosphate + this compound <=> dTDP-acarviose-7-phosphate (R11247, EC 2.4.-.-)
- this compound + Reduced ferredoxin + Oxygen <=> dTDP-4-hydroxyamino-4,6-dideoxy-alpha-D-glucose + Oxidized ferredoxin + H2O (R11468, EC 1.14.15.-)

Pathways
- Polyketide sugar unit biosynthesis (map00523)
- Acarbose and validamycin biosynthesis (map00525)
- O-Antigen nucleotide sugar biosynthesis (map00541)
- Metabolic pathways (map01100)
- Biosynthesis of secondary metabolites (map01110)
- Biosynthesis of nucleotide sugars (map01250)

Modules
- dTDP-D-desosamine biosynthesis (M00797)
- Acarbose biosynthesis, sedoheptulopyranose-7P => acarbose (M00814)
- dTDP-Qui4NAc biosynthesis, Glc-1P => dTDP-Qui4NAc (M01026)

Classification
- Nucleotide sugars [br08020.html] > Monosaccharides vs nucleotides

The compound described above: dTDP-4-amino-4,6-dideoxy-D-glucose
KEGG compound C04268
Also called: dTDP-4-amino-4,6-dideoxy-alpha-D-glucose; dTDP-viosamine; dTDP-4-amino-4,6-dideoxy-alpha-D-glucopyranose

Cross-references
- PubChem: 6932
- ChEBI: 15952 68523
- PDB-CCD: 0FX[PDBj]
- J-GLOBAL: J2.749.614H
